CCDC28A
Organism: Homo sapiens
Identifier: Q8IWP9
Protein name: Coiled-coil domain-containing protein 28A

Regulation collected from pathway and interaction resources:
TP63 (Tumor protein 63) induces transcription of CCDC28A [HTRI, HTRIdb, DoRothEA confidence D; PMID 17521434]

Intercellular roles and location: intracellular